Potassium acetate (JAN/USP)
KEGG drug D01154

Properties
- Formula: C2H3O2. K
- Exact mass: 97.9770
- Mol weight: 98.14

Efficacy
- Supplement (potassium)

Class
- Gastrointestinal agent
- DG02017  Potassium

Classification
- Anatomical Therapeutic Chemical (ATC) classification > B BLOOD AND BLOOD FORMING ORGANS > B05 BLOOD SUBSTITUTES AND PERFUSION SOLUTIONS > B05X I.V. SOLUTION ADDITIVES > B05XA Electrolyte solutions > B05XA17 Potassium acetate
- USP drug classification > Electrolytes/Minerals/Metals/Vitamins > Electrolyte/ Mineral Replacement > Potassium
- Therapeutic category of drugs in Japan > 3  Agents affecting metabolism > 32  Nutrients, tonics > 322  Mineral preparations > 3229  Others
- Drug groups > Gastrointestinal agent > DG02017  Potassium

Comment
- Same as: C12554
- Therapeutic category: 3229
- ATC code: B05XA17
- Product: D01154<JP/US>

Cross-references
- CAS: 127-08-2
- PubChem: 7848217
- LigandBox: D01154
- NIKKAJI: J2.516J
